# fragile-site associated tumor suppressor
KEGG ortholog K16773
Symbol: FATS

Functional classification
* KEGG Orthology (KO) > Brite Hierarchies > Protein families: genetic information processing > Chromosome and associated proteins
* Chromosome and associated proteins > Eukaryotic type > Centrosome formation proteins > Other centrosome associated proteins

Genes in model organisms
* Homo sapiens (human): C10orf90
* Mus musculus (house mouse): D7Ertd443e
* Rattus norvegicus (rat): C1h10orf90

References
* Knorz VJ et al. Centriolar association of ALMS1 and likely centrosomal functions of the ALMS motif-containing proteins C10orf90 and KIAA1731. Mol Biol Cell 21:3617-29 (2010) PMID:20844083
